UBE2J2: pathway-derived functional interactions
Reactome functional interaction network. Organism: Homo sapiens.

- UBE2J2 acts on [catalysis, same complex, shared input] BAG6, GET4, SGTA, UBL4A.
- UBE2J2 acts on and is acted on by [catalysis, same complex, shared input] DERL1, GET3, HLA-A, RPS27A, SELENOS, TMEM129, UBA52, UBB, UBC, VCP.
- UBE2J2 acts on and is acted on by [catalysis, shared input] ALDH3A2, CYB5A, EMD, HMOX1, OTOF, SEC61B, SEC61G, SERP1, STX1A, STX5, VAMP2, VAPA.
- UBE2J2 is functionally linked, without direction, to [same complex, same reaction] HLA-B.
- UBE2J2 is functionally linked, without direction, to [same complex, shared input] CAMLG, GET1.